The interleukin (IL)-12/IL-23/interferon (IFN)G pathway and its role in mycobacterial disease control
Recent Insights into the Pathobiology of Innate Immune Deficiencies. Sergio D. Rosenzweig, et al. Curr Allergy Asthma Rep. ;11(5):369-377. PMC3407815, F1

Schematic representation of the interleukin (IL)-12/IL-23/interferon (IFN)-γ pathway and its role in mycobacterial disease control. Jak—Janus kinase; NK—natural killer; STAT—signal transducer and activator of transcription; TNF—tumor necrosis factor; TNFR—TNF receptor; Tyk—tyrosine kinase

Text mining of the figure suggests these Homo sapiens genes: CD40, JAK1, JAK2, IRF8, STAT1
